Folic Acid
Gallus gallus, Comparative Toxicogenomics Database, MeSH D005492

Folic Acid results in decreased expression of mRNA:
- ABCA1, ACACA, ELOVL6, FOLH1, HMGCR, LDLR, PPARG, SCD, SLC19A1, TGFB2 (PMID 31328769)

Folic Acid results in increased expression of mRNA:
- FOLR1, LPL, MTTP, TGFB2 (PMID 31328769)

Folic Acid results in increased expression of:
- IL2, IL4, MTHFR, MTRR (PMID 26586196)

Folic Acid results in increased expression of protein:
- TGFB1, TGFBR1 (PMID 32324263)
- ALB (PMID 31328769)

Folic Acid results in decreased expression of protein:
- GPT (PMID 31328769)

Folic Acid results in decreased expression of:
- IL6 (PMID 26586196)

Interactions in context:
- Folic Acid inhibits the reaction [Dexamethasone results in decreased expression of RUNX2 protein] (PMID 32324263)
- Folic Acid inhibits the reaction [Dexamethasone results in decreased expression of SP7 protein] (PMID 32324263)
- Folic Acid inhibits the reaction [Dexamethasone results in decreased expression of TGFB1 protein] (PMID 32324263)

Effects on cell and tissue processes:
- Folic Acid affects adipose tissue development, in Abdomen (PMID 31328769)
- Folic Acid affects cholesterol metabolic process, in Serum (PMID 31328769)
- [Folic Acid affects cholesterol metabolic process] which results in decreased abundance of Cholesterol, in Serum (PMID 31328769)
- [Dexamethasone affects folic acid metabolic process] which results in decreased abundance of Folic Acid, in Embryo, Nonmammalian, Thorax, Spine (PMID 32324263)
- Folic Acid results in increased hatching, in Embryo, Nonmammalian (PMID 26586196)
- Folic Acid affects histone H3-K4 dimethylation, in Embryo, Nonmammalian (PMID 26586196)
- Folic Acid affects histone H3-K9 dimethylation, in Embryo, Nonmammalian (PMID 26586196)
- Folic Acid inhibits the reaction [Dexamethasone results in decreased ossification], in Embryo, Nonmammalian, Thorax, Spine (PMID 32324263)
- Folic Acid results in increased ossification, in Embryo, Nonmammalian, Thorax, Spine (PMID 32324263)
- Folic Acid affects triglyceride metabolic process, in Serum (PMID 31328769)
- [Folic Acid affects triglyceride metabolic process] which results in decreased abundance of Triglycerides, in Serum (PMID 31328769)
